Medium-chain primary fatty alcohol
==================================

SwissLipids class SLM:000782289.
Parent class: Fatty alcohols
Formula: CH3OR
SMILES: *CO
ChEBI: CHEBI:142605
Lipid structures in the class: 3